Reaction: acetyl-CoA:citrate CoA-transferase
KEGG reaction R01323

[Equation]
Acetyl-CoA + Citrate <=> Acetate + (3S)-Citryl-CoA

[Compounds]
  Acetyl-CoA (C00024, C23H38N7O17P3S)
  Acetate (C00033, C2H4O2)
  Citrate (C00158, C6H8O7)
  (3S)-Citryl-CoA (C00566, C27H42N7O22P3S)

[Substrate-product pairs]
  Acetyl-CoA / Acetate (RC00012)
  Citrate / (3S)-Citryl-CoA (RC00014)

[Enzymes]
  citrate CoA-transferase (EC 2.8.3.10)

[Cross-references]
  RHEA: 19408
